Type: protein
Organism: Homo sapiens

Curated causal relations that act on it:
1. CTNNB1 (Catenin beta-1) up-regulates the quantity of [this protein] by transcriptional regulation.
  Evidence (PMID 10716946; Rattus norvegicus, NRK-49F cell): This study identifies WISP-1 as a beta-catenin-regulated gene that can contribute to tumorigenesis. The promoter of WISP-1 was cloned and shown to be activated by both Wnt-1 and beta-catenin expression.

Regulated entity: CCN4
Identifier: O95388
Protein name: CCN family member 4